Probable fimbrial chaperone YraI (yraI, b3143, UniProt P42914)

Organism: Escherichia coli K-12 MG1655
General function: pilus organization
Specific function: Part of the yraHIJK fimbrial operon. Could contribute to adhesion to various surfaces in specific environmental niches. Increases adhesion to eukaryotic T24 bladder epithelial cells in the absence of fim operon.

Gene Ontology
Function: cell wall organization; chaperone-mediated protein folding; outer membrane-bounded periplasmic space; pilus organization; protein binding involved in protein folding